trans-homoaconitate (cpd15886) in ModelSEED biochemistry

formula C7H5O6, charge -3, mass 185.0; SMILES O=C([O-])/C=C(\CCC(=O)[O-])C(=O)[O-]; InChIKey BJYPZFUWWJSAKC-ONEGZZNKSA-K

Synonyms: (E)-1,2,4-But-1-enetricarboxylic acid; (E)-1,2,4-but-1-enetricarboxylic acid; homo-trans-aconitate

KEGG C16579; MetaCyc CPD-149; BiGG b124tc, hacon_C, hacon_T

Formed in:
- Acetyl-CoA + 2-Oxoglutarate <=> CoA + H+ + trans-homoaconitate (rxn10434, EC 4.1.3.-)
Consumed in:
- H2O + trans-homoaconitate <=> S-homocitrate (rxn10608)
- H2O + Acetyl-CoA + trans-homoaconitate => CoA + H+ + pentane-1,3,4,5-tetracarboxylate (rxn24623)